Organism: Homo sapiens

Regulation collected from pathway and interaction resources:
- Small molecules without a cited paper, each acts on [this gene product]: 216239, 49803313, 5329102, 57379345, 9829523 [CancerDrugsDB]
- Binding partners, no direction known: DPYSL5 [HINT, HPRD, SPIKE; PMID 10956643, 33961781, 16189514]

Intercellular roles and location: intracellular

Target: DPYS
Identifier: Q14117
Protein name: Dihydropyrimidinase